Pathway: lycopene biosynthesis
Organism: Synechococcus elongatus (strain ATCC 33912 / PCC 7942 / FACHB-805) (Anacystis nidulans R2)

Class: Carotenoid biosynthesis

Member: 15-cis-phytoene desaturase, gene pds (Synpcc7942_1983), UniProt P26294, EC 1.3.5.5
  2 a plastoquinone + 15-cis-phytoene = 9,9',15-tri-cis-zeta-carotene + 2 a plastoquinol [RHEA:30287] PMID:9226712
  a plastoquinone + 15-cis-phytoene = 15,9'-di-cis-phytofluene + a plastoquinol [RHEA:46152] PMID:9226712
  15,9'-di-cis-phytofluene + a plastoquinone = 9,9',15-tri-cis-zeta-carotene + a plastoquinol [RHEA:46156] PMID:9226712
  Regulation: Inhibited by the herbicide norflurazon in a non-competitive way.
  Location: Cell membrane; Peripheral membrane protein
  Function: This enzyme converts phytoene into zeta-carotene via the intermediary of phytofluene by the symmetrical introduction of two double bonds at the C-11 and C-11' positions of phytoene. Also active with phytofluene and 1,2-epoxyphytoene as substrates.
Member: Probable zeta-carotene desaturase, gene zds (Synpcc7942_1512), UniProt Q31N27, EC 1.3.5.6
  9,9'-di-cis-zeta-carotene + 2 a quinone = 7,7',9,9'-tetra-cis-lycopene + 2 a quinol [RHEA:30955]
  Cofactors: decylplastoquinone, 6-decylubiquinone
  Function: Catalyzes the conversion of zeta-carotene to lycopene via the intermediary of neurosporene. It carries out two consecutive desaturations (introduction of double bonds) at positions C-7 and C-7' (By similarity).
